MNXR159081: 3-Ketopimeloyl-ACP methyl ester reductase

Reaction: 3-Hydroxypimeloyl-ACP methyl ester (MNXM1091829) + NADP(+) (MNXM5) = 3-Ketopimeloyl-ACP methyl ester (MNXM1094121) + NADPH (MNXM738702)
Not balanced or not checked.
Compounds:
- 3-Hydroxypimeloyl-ACP methyl ester (MNXM1091829; biggM:3hpmeACP)
- NADP(+) (MNXM5; chebi:58349), C21H25N7O17P3, charge -3, SMILES NC(=O)C1=CC=C[N+]([C@@H]2O[C@H](COP(=O)([O-])OP(=O)([O-])OC[C@H]3O[C@@H](N4C=NC5=C4N=CN=C5N)[C@H](OP(=O)([O-])[O-])[C@@H]3O)[C@@H](O)[C@H]2O)=C1
- 3-Ketopimeloyl-ACP methyl ester (MNXM1094121; biggM:skpmeACP)
- NADPH (MNXM738702; chebi:57783), C21H26N7O17P3, charge -4, SMILES NC(=O)C1=CN([C@@H]2O[C@H](COP(=O)([O-])OP(=O)([O-])OC[C@H]3O[C@@H](N4C=NC5=C4N=CN=C5N)[C@H](OP(=O)([O-])[O-])[C@@H]3O)[C@@H](O)[C@H]2O)C=CC1

The same reaction in each source database:
- BiGG KPIMR (3-Ketopimeloyl-ACP methyl ester reductase): Nicotinamide adenine dinucleotide phosphate + 3-Hydroxypimeloyl-ACP methyl ester = H+ + Nicotinamide adenine dinucleotide phosphate - reduced + 3-Ketopimeloyl-ACP methyl ester
